Organism: Arabidopsis thaliana
Assembly: Heterotetramer

Components:
myo-inositol hexakisphosphate (CHEBI:17401), 1 copy
zinc(2+) (CHEBI:29105), 3 copies
ASK14 (SKP1-like protein 14, UniProt O81057), 1 copy
TIR1 (Protein TRANSPORT INHIBITOR RESPONSE 1, UniProt Q570C0), 1 copy
RBX1A (RING-box protein 1a, UniProt Q940X7), 1 copy
CUL2 (Cullin-2, UniProt Q9SRZ0), 1 copy

Ligands: indole-3-acetic acid (IAA) (CHEBI:16411)
EC: 2.3.2.27
Evidence: biological system reconstruction evidence based on inference from background scientific knowledge used in manual assertion (ECO:0005547)
References: PMID 17410169, PMID 21554755

Complex: SCF(TIR1) ubiquitin ligase complex, variant CUL2-RBX1A-ASK14
Complex Portal accession: CPX-1570
Also called: CRL1 complex; Cullin-RING Ligase 1 complex; Cullin-RING ubiquitin Ligase 1 complex; Cullin-Really Interesting New Gene E3 Ligase 1; Cullin-RING E3 ubiquitin ligase 1; SCF-TIR1 ubiquitin-ligase complex

SCF-TIR1 is a member of the SCF (Skp1-Cullin-F-box) E3 ubiquitin ligase family, which catalyse the last step of ubiquitination cascade, promoting transfer of ubiquitin from an E2 enzyme to form a covalent bond with a substrate lysine. It perceives auxin signal and degrades Aux/IAA transcription repressors.

Properties: CUL2 is elongated and functions as a scaffold in the complex. ASK14 binds to the N-terminal region of CUL2 and acts as an adapter recruiting the F-box protein TIR1 which binds to indole-3-acetic acid (IAA) and the substrate, Aux/IAA transcription repressors. RBX1A binds to the C-terminal cullin-homology domain of CUL2 and recruits E2 enzyme. The leucine-rich repeat domain of TIR1 contains an inositol hexakisphosphate co-factor and recognizes auxin and the Aux/IAA polypeptide substrate through a single surface pocket. Anchored to the base of the TIR1 pocket, auxin binds to a partially promiscuous site. Docked on top of auxin, the Aux/IAA substrate peptide occupies the rest of the TIR1 pocket and completely encloses the hormone-binding site. By filling in a hydrophobic cavity at the protein interface, auxin enhances the TIR1-substrate interactions by acting as a molecular glue.

Gene Ontology: response to auxin (GO:0009733); SCF ubiquitin ligase complex (GO:0019005); auxin-activated signaling pathway (GO:0009734)